Sulfur metabolism in Rothia mucilaginosa ATCC 25296
Subsystem of iRM23NL: Genome-scale metabolic model of Rothia mucilaginosa DSM20746 (BioModels MODEL2310240001), a genome-scale metabolic model of Rothia mucilaginosa ATCC 25296. It holds 3 reactions and 4 genes.

1. Serine O-acetyltransferase (SERAT), EC 2.3.1.30
   Acetyl-CoA + L-Serine -> O-Acetyl-L-serine + CoA  (cytosol)
   Genes: epsC

2. Cysteine synthase (CYSS), EC 2.5.1.47, 2.5.1.65
   O-Acetyl-L-serine + Hydrogen sulfide -> Acetate + L-Cysteine + H+  (cytosol)
   Genes: cysK or ROTMU0001_RS08320 or ROTMU0001_RS06650

3. Sulfite reductase (SO3R)
   5 H+ + 3 NADH + Sulfite -> 3 H2O + Hydrogen sulfide + 3 NAD+  (cytosol)

Genes: cysK, ROTMU0001_RS08320, ROTMU0001_RS06650, epsC